Pathway figure: Proposed model for `multi-phase' GPCR signaling organized by the endocytic pathway, using the B2AR as an example
Paper: GPCR signaling along the endocytic pathway. Roshanak Irannejad, et al. Curr Opin Cell Biol. ;27:109-116. PMC4968408, F4
Automatic matches of the figure's words to Homo sapiens gene names (unchecked): GNAL, MAPK9, MAPK13, MAPK12, MAPK10, MAPK1, GNAS, MAPK3, MAPK11, MAPK14, MAPK8

Caption: Proposed model for `multi-phase' GPCR signaling organized by the endocytic pathway, using the β2AR as an example. (1) β2AR-Gs coupling in the plasma membrane promotes cAMP production from the plasma membrane. (2) Local accumulation of β2AR-arrestin complexes, potentially activating MAP kinase(s) by arrestin scaffolding, occurs during or around the time of receptor clustering in clathrin-coated pits. (3) β2AR-Gs coupling occurs again in the early endosome limiting membrane, promoting a discrete phase of cAMP production from endosomes. The `?' indicates that it is presently unknown if the endosome signal requires continued agonist engagement of receptors, and how endosome-initiated signal strength or duration is controlled.
